KCNIP2 (Homo sapiens): relations recorded in Comparative Toxicogenomics Database
Gene-to-gene relations here were derived automatically, often by joining two papers through a shared chemical. They need not mean that one gene acts on the other.

KCNIP2 is affected by 4,4'-sulfonyldiphenol [PMID 27685785]; CGP 52608 [PMID 28238834]; S-(1,2-dichlorovinyl)-L-cysteine [PMID 35811015]; acrylamide [PMID 28959563, 32763439]; benzo[a]pyrene [PMID 27901495, 30157460]; cisplatin [PMID 27392435]; ethanol [PMID 31059573]; lead(0) [PMID 28903495]; lipopolysaccharide [PMID 35811015]; methylparaben [PMID 34523531]; nickel atom [PMID 24768652, 25583101]; ozone [PMID 35430440]; prothioconazole [PMID 35048155]; triclosan [PMID 30510588]; urethane [PMID 28818685].
KCNIP2 is in a complex with RORA.